Organism: Ruegeria sp. (strain TM1040) (Silicibacter sp.)

Member: Glycerol-3-phosphate dehydrogenase [NAD(P)+], gene gpsA (TM1040_2830), UniProt Q1GCQ4, EC 1.1.1.94
  dihydroxyacetone phosphate + NADH + H(+) => sn-glycerol 3-phosphate + NAD(+) [RHEA:11092]
  dihydroxyacetone phosphate + NADPH + H(+) => sn-glycerol 3-phosphate + NADP(+) [RHEA:11096]
  Location: Cytoplasm
  Evidence for the pathway: by sequence model

Pathway: glycerophospholipid metabolism (membrane lipid metabolism) in Ruegeria sp. (strain TM1040) (Silicibacter sp.).
